# Neoplasm Invasiveness
Organism: Homo sapiens
Source: DisGeNet, disease

Members (162):
ACO1, ACTB, ADAMTS1, AHNAK, AHR, AKR1B10, ALDOA, ALKBH8, ALOX5, AMBP, ANGPTL4, ANXA1, ANXA2, ARF1, AXL, BCAR1, BRMS1, BSG, CALR, CALU, CAT, CCL2, CCL5, CD82, CDH1, CDH2, CDKN2A, CFL1, CHI3L1, CHRNA7, CSTB, CTBP2, CTNNB1, CTSB, CTSD, CTSS, CTU1, CTU2, CXCL12, CXCR4, CYP2E1, DEK, DLX4, DMD, DNMT1, EDNRB, EEF2, EGF, EGFR, EIF4E
ELP1, ELP3, EN1, ENO1, EPO, EPOR, EPS8, ESR1, FGF16, FN1, FOXP1, FTH1, FTL, GAB2, GLYCAM1, HGF, HIF1A, HMGA2, HMGCS2, HMOX1, HOXB13, HPSE, HRAS, ID4, IGF1, IL1B, IL1RN, IL6, IREB2, ITGA5, ITGB1, ITPK1, KDM1A, KRT19, KRT7, LDHB, LEF1, LIN28A, LOXL2, MAPK1, MAPK3, MET, MMP1, MMP14, MMP2, MMP3, MMP9, MT2A, MT3, MYD88
MYH9, MYLK, NCAM1, NME1, NRG1, NUAK1, PAGE4, PAX6, PDCD4, PKM, PLAU, PLAUR, PPP1R12B, PRDX2, PTEN, PTK2, RECK, RELA, RHOA, RNF207, RPL3L, RPS6KA3, RPSA, S100A11, S100A4, S1PR2, SEPTIN9, SET, SHBG, SLC39A10, SLC6A12, SMPD1, SNAI1, SNAI2, SOD2, SORL1, SOX11, SP1, SRC, SUMO1, TBX15, TF, TGFB1, TGIF1, TIMP1, TIMP3, TKT, TLN1, TLR4, TMEM139
TNF, TP53BP2, TWIST1, TXN, UBQLN1, VIM, XPC, XRCC3, ZBTB16, ZEB1, ZEB2, ZFP36